Causal activity model. Organism: Homo sapiens.

Other statements:
- RSPH6A (part of radial spoke head) [sequence alignment: PMID 11237735]

Gene products: RSPH6A

Model: RSPH6A Hsap